Reaction: diphosphate + AMP + (E)-sinapoyl-CoA = ATP + (E)-sinapate + CoA
Mass and charge balanced.
Compounds:
- diphosphate (MNXM11; chebi:33019), HO7P2, charge -3, SMILES [H]OP(=O)([O-])OP(=O)([O-])[O-]
- AMP (MNXM728294; chebi:456215), C10H12N5O7P, charge -2, SMILES NC1=NC=NC2=C1N=CN2[C@@H]1O[C@H](COP(=O)([O-])[O-])[C@@H](O)[C@H]1O
- (E)-sinapoyl-CoA (MNXM953; chebi:57393), C32H42N7O20P3S, charge -4, SMILES COC1=CC(/C=C/C(=O)SCCNC(=O)CCNC(=O)[C@H](O)C(C)(C)COP(=O)([O-])OP(=O)([O-])OC[C@H]2O[C@@H](N3C=NC4=C3N=CN=C4N)[C@H](O)[C@@H]2OP(=O)([O-])[O-])=CC(OC)=C1O
- ATP (MNXM3; chebi:30616), C10H12N5O13P3, charge -4, SMILES NC1=NC=NC2=C1N=CN2[C@@H]1O[C@H](COP(=O)([O-])OP(=O)([O-])OP(=O)([O-])[O-])[C@@H](O)[C@H]1O
- (E)-sinapate (MNXM726760; chebi:30023), C11H11O5, charge -1, SMILES COC1=CC(/C=C/C(=O)[O-])=CC(OC)=C1O
- CoA (MNXM727276; chebi:57287), C21H32N7O16P3S, charge -4, SMILES CC(C)(COP(=O)([O-])OP(=O)([O-])OC[C@H]1O[C@@H](N2C=NC3=C2N=CN=C3N)[C@H](O)[C@@H]1OP(=O)([O-])[O-])[C@@H](O)C(=O)NCCC(=O)NCCS

The same reaction in each source database:
- KEGG: ATP + Sinapate + CoA <=> AMP + Diphosphate + Sinapoyl-CoA
- MetaCyc: sinapate + coenzyme A + ATP => sinapoyl-CoA + AMP + diphosphate
- Rhea: (E)-sinapate + ATP + CoA = (E)-sinapoyl-CoA + AMP + diphosphate
- SABIO-RK: ATP + Coenzyme A + Sinapate = Diphosphate + AMP + Sinapoyl-CoA
- ModelSEED: ATP + CoA + Sinapate = PPi + AMP + H+ + Sinapoyl-CoA

Names: sinapate:CoA ligase (AMP-forming); Sinapate:CoA ligase (AMP-forming); R02221; rxn702_x; 4-coumarate--CoA ligase
EC numbers: 6.2.1; 6.2.1.12 (4-coumarate--CoA ligase)
Source identifiers: KEGG R02221, MetaCyc RXN-10919, Rhea 72587, SABIO-RK 2193, ModelSEED rxn01590, ModelSEED rxn33556
MetaNetX MNXR107386
